Gluconeogenesis in Streptococcus agalactiae serotype III (strain NEM316)

Class: Carbohydrate biosynthesis

Member: Fructose-1,6-bisphosphatase class 3, gene fbp (gbs0562), UniProt Q8E6K1, EC 3.1.3.11
  beta-D-fructose 1,6-bisphosphate + H2O = beta-D-fructose 6-phosphate + phosphate [RHEA:11064]
  Cofactors: Mn(2+)
  Evidence for the pathway: by sequence model
Member: Glucose-6-phosphate isomerase, gene pgi (gbs0437), UniProt P64195, EC 5.3.1.9
  alpha-D-glucose 6-phosphate = beta-D-fructose 6-phosphate [RHEA:11816]
  Location: Cytoplasm
  Function: Catalyzes the reversible isomerization of glucose-6-phosphate to fructose-6-phosphate.
  Evidence for the pathway: by sequence model
Member: Triosephosphate isomerase, gene tpiA (gbs0783), UniProt Q8E644, EC 5.3.1.1
  D-glyceraldehyde 3-phosphate = dihydroxyacetone phosphate [RHEA:18585]
  Location: Cytoplasm
  Function: Involved in the gluconeogenesis. Catalyzes stereospecifically the conversion of dihydroxyacetone phosphate (DHAP) to D-glyceraldehyde-3-phosphate (G3P).
  Evidence for the pathway: by sequence model
